# The Uncharacterized Lokiarchaeota-specific 4 TMS Protein (ULok4P) Family (TC 9.B.345)

Transporter Classification Database family. Class 9: Incompletely Characterized Transport Systems; subclass 9.B: Putative transport proteins.

The Uncharacterized Lokiarchaeota-specific 4 TMS Protein (ULok4P) Family

These proteins are small with about 150 - 200 aas and 4 TMSs.